acid phosphatase / phosphotransferase

Organism: Escherichia coli K-12

Subunits:
Class B acid phosphatase (aphA, UniProt P0AE22), 4 copies, EC 3.1.3.2. Involved in acid phosphatase activity. Dephosphorylates several organic phosphomonoesters and catalyzes the transfer of low-energy phosphate groups from phosphomonoesters to hydroxyl groups of various organic compounds. Preferentially acts on aryl phosphoesters. Might function as a broad-spectrum dephosphorylating enzyme able to scavenge both 3'- and 5'-nucleotides and also additional organic phosphomonoesters.
Protein ushA (ushA, UniProt P07024), EC 3.6.1.45; 3.1.3.5. Involved in hydrolase activity. Degradation of external UDP-glucose to uridine monophosphate and glucose-1-phosphate, which can then be used by the cell.
Alkaline phosphatase (phoA, UniProt P00634), EC 3.1.3.1. Involved in catalytic activity. A phosphate monoester + H(2)O = an alcohol + phosphate.

Reactions catalysed:
Adenosine monophosphate + Water => Phosphate + Adenosine